A KEGG ortholog group

## Reactions catalysed
  ITP + H2O <=> IMP + Diphosphate (R00720)
  dGTP + H2O <=> dGMP + Diphosphate (R01855)

## Pathways
  Purine metabolism (ko00230)
  Metabolic pathways (ko01100)

## Functional classification
  Enzymes > 3. Hydrolases > 3.6  Acting on acid anhydrides > 3.6.1  In phosphorus-containing anhydrides > 3.6.1.66  XTP/dITP diphosphatase

This ortholog is XTP/dITP diphosphohydrolase.
KEGG ortholog K02428
Symbol: rdgB
EC: 3.6.1.66

## Genes in model organisms
  Escherichia coli K-12 MG1655: rdgB
  Bacillus subtilis subsp. subtilis 168: ysnA
  Pseudomonas aeruginosa PAO1: PA0387

## Cross-references
  RN: R00426 R00720 R01855 R02100 R02720 R03531
  COG: COG0127
